Organism: Homo sapiens

## Subunits
Telomeric repeat-binding factor 1 (TERF1, UniProt P54274). Binds the telomeric double-stranded 5'-TTAGGG-3' repeat and negatively regulates telomere length. Involved in the regulation of the mitotic spindle. Component of the shelterin complex (telosome) that is involved in the regulation of telomere length and protection. Shelterin associates with arrays of double-stranded 5'-TTAGGG-3' repeats added by telomerase and protects chromosome ends; without its protective activity, telomeres are no longer hidden from the DNA damage surveillance and chromosome ends are inappropriately processed by DNA repair pathways.
Tankyrase-1 (TNKS, UniProt O95271), EC 2.4.2.30. Poly-ADP-ribosyltransferase involved in various processes such as Wnt signaling pathway, telomere length and vesicle trafficking. Acts as an activator of the Wnt signaling pathway by mediating poly-ADP-ribosylation (PARsylation) of AXIN1 and AXIN2, 2 key components of the beta-catenin destruction complex: poly-ADP-ribosylated target proteins are recognized by RNF146, which mediates their ubiquitination and subsequent degradation. Also mediates PARsylation of BLZF1 and CASC3, followed by recruitment of RNF146 and subsequent ubiquitination. Mediates PARsylation of TERF1, thereby contributing to the regulation of telomere length. Involved in centrosome maturation during prometaphase by mediating PARsylation of HEPACAM2/MIKI. May also regulate vesicle trafficking and modulate the subcellular distribution of SLC2A4/GLUT4-vesicles. May be involved in spindle pole assembly through PARsylation of NUMA1.
Tankyrase-2 (TNKS2, UniProt Q9H2K2), EC 2.4.2.30. Poly-ADP-ribosyltransferase involved in various processes such as Wnt signaling pathway, telomere length and vesicle trafficking. Acts as an activator of the Wnt signaling pathway by mediating poly-ADP-ribosylation of AXIN1 and AXIN2, 2 key components of the beta-catenin destruction complex: poly-ADP-ribosylated target proteins are recognized by RNF146, which mediates their ubiquitination and subsequent degradation. Also mediates poly-ADP-ribosylation of BLZF1 and CASC3, followed by recruitment of RNF146 and subsequent ubiquitination. Mediates poly-ADP-ribosylation of TERF1, thereby contributing to the regulation of telomere length. May also regulate vesicle trafficking and modulate the subcellular distribution of SLC2A4/GLUT4-vesicles.

Enzyme or complex: Tankyrin 1-tankyrin 2-TRF1 complex